Snora68 (MGI:MGI:2148181)
Organism: Mus musculus
Type: Gene Ontology causal activity model

Annotated activities:
- Snora68 has no recorded molecular function [no data found: GO_REF:0000015]
- Snora68 has no recorded biological process [no data found: GO_REF:0000015]
Other statements:
- Snora68 (part of sno(s)RNA-containing ribonucleoprotein complex) [sequence orthology: PMID 11387227]